A biochemical reaction

Equation
3,4-Dihydroxy-L-phenylalanine + Oxygen <=> 4-(L-Alanin-3-yl)-2-hydroxy-cis,cis-muconate 6-semialdehyde

Compounds
* Oxygen (C00007, O2)
* 3,4-Dihydroxy-L-phenylalanine (C00355, C9H11NO4)
* 4-(L-Alanin-3-yl)-2-hydroxy-cis,cis-muconate 6-semialdehyde (C04796, C9H11NO6)

Substrate-product pairs
* 3,4-Dihydroxy-L-phenylalanine / 4-(L-Alanin-3-yl)-2-hydroxy-cis,cis-muconate 6-semialdehyde (RC00387)

Pathways
* Tyrosine metabolism (map00350)

The reaction described above: 3,4-dihydroxy-L-phenylalanine:oxygen 4,5-oxidoreductase (recyclizing)
KEGG reaction R02075

Enzymes
* stizolobate synthase (EC 1.13.11.29)

Comment
* subsequently R04598 or R04599

Cross-references
* RHEA: 21223
